Organism: Homo sapiens

Regulation collected from pathway and interaction resources:
1. Signalling regulators without a cited paper, each activates [this gene product]: CDK7 [Wang]
2. AR (Androgen receptor) regulates transcription of [this gene product] [HTRIdb; PMID 20610535]
3. FOXP3 (Forkhead box protein P3) regulates transcription of [this gene product] [HTRIdb; PMID 20554955]
4. hsa-miR-17-5p targets the mRNA of [this gene product] [miRTarBase; PMID 19734348]
5. Binding partners, no direction known: INTS3 [IntAct, SPIKE; PMID 19683501, 19605351]; RBMX [HuRI, IntAct; PMID 25416956, 32296183]

Intercellular roles and location: intracellular

Target: NABP1
Identifier: Q96AH0
Protein name: SOSS complex subunit B2